SEL1L3 (sel-1 suppressor of lin-12-like 3 (C. elegans))
Signalling relations curated in SPIKE. Organism: Homo sapiens.

Interacts with: TUBB (Y2H) [PMID 16169070]; TUBB3 (Y2H) [PMID 16169070]